Text mining of the figure suggests these Homo sapiens genes: CXCL10, TLR4, IRF9, STAT1, IFNAR1, STAT2, OAS3, USP18, MX2, CCL5, CCL16

Caption: Schematic diagram of microglial responses to ischemia/reperfusion based on our in vitro and in vivo datasets. A, When primary microglia in culture are exposed to H/H–N/N, TLR4 is activated, presumably by DAMPs that are released from the H/H–N/N-exposed microglia. This leads to TLR4- and IFNAR1-dependent ISG expression. Our pSTAT1 assay data in microglia indicates that H/H–N/N exposure alters the phosphorylation state of STAT1, a key mediator in the canonical type I IFN signaling pathway (; ). Following the canonical pathway (; ; ), which most likely results in the formation of the ISGF3 TF (shown in gray shaded colors to indicate that this component of the pathway requires further investigation) and transcriptional upregulation of ISGs. Although we did not detect release of type I IFNs (IFN-α/β) by cultured microglia in response to H/H, it is possible that low concentrations of type I IFNs (and/or type 1 IFN variants not detected by ELISA) are released that signal via IFNAR (). After extended periods of H/H, we observed a downregulation of IFNAR1 surface expression, which may be due to endosomal sequestration and/or degradation of the surface receptor (shown in gray; ; ; ). B, In response to stimulation with TLR4 agonists such as LPS or HSP70, cultured microglia release type I IFNs and stimulate the transcription of ISGs, as well as the secretion of ISG chemokines such as CXCL10 and CCL5, into the culture medium. TLR4 is capable of initiating directly TFs that bind to NFκB cis elements in the promoters of CXCL10 and CCL5 (; ), whereas TLR4-induced type I IFNs mediate signaling via IFNAR and ISRE cis elements, which are also found in the promoters of CXCL10 and CCL5 (; ). The ISG chemokines are then translated and secreted as indicated. C, In response to IFN-β, microglia also demonstrate robust upregulation of multiple ISGs and dose-dependent secretion of CXCL10 and CCL5. IFN-β also induces phosphorylation of STAT1, indicating that signaling proceeds via the canonical type I IFN pathway (shown in gray). D, The in vivo response to ischemia/reperfusion is similar to the in vitro response to H/H–N/N in that both result in a broad and robust IFNAR1-dependent ISG response. However, in contrast to the in vitro response to H/H–N/N, we find that TLR4 is not required for ischemia/reperfusion-induced ISG expression in vivo. Our data suggest instead that TLR4 might have a slight restraining effect on ISG expression or it could be complementary to IFNAR1 in the presence of type I IFNs, which are likely released by other cells of the CNS (; ), including astrocytes and neurons (shown in gray). After IFNAR1 is activated by type I IFNs, signaling proceeds, most likely through the canonical pathway involving pSTAT1 and ISGF3 (shown in gray), which induces the transcription of multiple ISGs.
Paper: Ischemia/Reperfusion Induces Interferon-Stimulated Gene Expression in Microglia. Ashley McDonough, et al. J Neurosci. 2017 Aug 23;37(34):8292-8308. PMC5566872, F8
Pathway figure: Microglial responses to ischemia/reperfusion based on our in vitro and in vivo datasets
